# Integrin beta subunits
Organism: Homo sapiens
Source: HGNC, mainclass

Members (9):
- ITGB1, ITGB2, ITGB3, ITGB4, ITGB5, ITGB6, ITGB7, ITGB8, ITGBL1